PHOSPHO-NARQ (cpd29511) in ModelSEED biochemistry

Formed in:
- ATP + NARQ-MONOMER <=> ADP + PHOSPHO-NARQ (rxn28030)
Consumed in:
- NARL-MONOMER + PHOSPHO-NARQ <=> NARQ-MONOMER + PHOSPHO-NARL (rxn28026)
- NARP-MONOMER + PHOSPHO-NARQ <=> NARQ-MONOMER + PHOSPHO-NARP (rxn28028)